CMP-KDN biosynthesis, Man-6P => CMP-KDN
KEGG module M00954
Class: Pathway modules > Glycan metabolism > Nucleotide sugar biosynthesis

## Reaction steps
1) D-Mannose 6-phosphate => 3-Deoxy-D-glycero-D-galacto-non-2-ulopyranosonate 9-phosphate. Phosphoenolpyruvate + D-Mannose 6-phosphate + H2O <=> 3-Deoxy-D-glycero-D-galacto-non-2-ulopyranosonate 9-phosphate + Orthophosphate (R11439, EC 2.5.1.132); catalysed by 3-deoxy-D-glycero-D-galacto-nononate 9-phosphate synthase (K21279).
2) 3-Deoxy-D-glycero-D-galacto-non-2-ulopyranosonate 9-phosphate => 3-Deoxy-D-glycero-D-galacto-non-2-ulopyranosonate. 3-Deoxy-D-glycero-D-galacto-non-2-ulopyranosonate 9-phosphate + H2O <=> 3-Deoxy-D-glycero-D-galacto-non-2-ulopyranosonate + Orthophosphate (R11440, EC 3.1.3.103); catalysed by 3-deoxy-D-glycero-D-galacto-nononate 9-phosphatase (K21055).
3) 3-Deoxy-D-glycero-D-galacto-non-2-ulopyranosonate => CMP-3-deoxy-D-glycero-D-galacto-non-2-ulopyranosonate. CTP + 3-Deoxy-D-glycero-D-galacto-non-2-ulopyranosonate <=> Diphosphate + CMP-3-deoxy-D-glycero-D-galacto-non-2-ulopyranosonate (R11441, EC 2.7.7.92); catalysed by 3-deoxy-D-glycero-D-galacto-nononate cytidylyltransferase (K21750).

## Required orthologs, block by block
1) 3-deoxy-D-glycero-D-galacto-nononate 9-phosphate synthase (K21279)
2) 3-deoxy-D-glycero-D-galacto-nononate 9-phosphatase (K21055)
3) 3-deoxy-D-glycero-D-galacto-nononate cytidylyltransferase (K21750)

## Logical definition
K21279 K21055 K21750

## Organisms with the complete set
* 22 genomes: Bacteria 22
* Including Brucepastera parasyntrophica, Bacteroides thetaiotaomicron VPI-5482, Bacteroides thetaiotaomicron 7330, Bacteroides cellulosilyticus, Bacteroides intestinalis, Bacteroides eggerthii

## Pathways
* O-Antigen nucleotide sugar biosynthesis (map00541)
* Metabolic pathways (map01100)
* Biosynthesis of nucleotide sugars (map01250)

## Reaction modules
* RM042  Nucleotide sugar biosynthesis, type 4

## References
* Wang L et al. Human symbiont Bacteroides thetaiotaomicron synthesizes 2-keto-3-deoxy-D-glycero-D- galacto-nononic acid (KDN). Chem Biol 15:893-7 (2008) doi:10.1016/j.chembiol.2008.08.005
